MNXR205354: reaction in the MetaNetX namespace

Reaction: (2E,13Z)-eicosadienoyl-CoA (MNXM1101927) + 4 H(+) (MNXM1) + H2O (WATER) = (13Z)-3-Hydroxyicos-13-enoyl-CoA (MNXM1554443)
Mass and charge balanced.
Compounds:
- (2E,13Z)-eicosadienoyl-CoA (MNXM1101927; chebi:76562), C41H66N7O17P3S, charge -4, SMILES CCCCCC/C=C\CCCCCCCCC/C=C/C(=O)SCCNC(=O)CCNC(=O)[C@H](O)C(C)(C)COP(=O)([O-])OP(=O)([O-])OC[C@H]1O[C@@H](N2C=NC3=C2N=CN=C3N)[C@H](O)[C@@H]1OP(=O)([O-])[O-]
- H(+) (MNXM1; mnx:PROTON), H, charge 1, SMILES [H+]
- H2O (WATER; mnx:WATER), H2O, charge 0, SMILES [H]O[H]
- (13Z)-3-Hydroxyicos-13-enoyl-CoA (MNXM1554443; hmdb:HMDB0301348), C41H72N7O18P3S, charge 0, SMILES CCCCCCC=CCCCCCCCCCC(O)CC(=O)SCCNC(=O)CCNC(=O)C(O)C(C)(C)COP(=O)(O)OP(=O)(O)OCC1OC(N2C=NC3=C(N)N=CN=C32)C(O)C1OP(=O)(O)O

The same reaction in each source database:
- VMH HMR_2344: 3(S)-Hydroxy-13-Cis-Eicosenoyl Coenzyme A => Water + Trans,Cis-2,13-Eicosadienoyl Coenzyme A
- VMH HMR_3241: Water + Trans,Cis-2,13-Eicosadienoyl Coenzyme A => 3(S)-Hydroxy-13-Cis-Eicosenoyl Coenzyme A
- VMH HMR_3357: Water + Trans,Cis-2,13-Eicosadienoyl Coenzyme A => 3(S)-Hydroxy-13-Cis-Eicosenoyl Coenzyme A
